Pranlukast (INN)
KEGG drug D08408
Also called: Azlaire (TN)

Properties
  Formula: C27H23N5O4
  Exact mass: 481.1750
  Mol weight: 481.50

Efficacy
  Antiallergic, Antiasthmatic, Anti-inflammatory, Leukotriene receptor antagonist

Targets
  CYSLTR1

Pathways of the targets
  Calcium signaling pathway (hsa04020)
  Neuroactive ligand-receptor interaction (hsa04080)

Metabolism
  Enzyme: CYP3A4

Interactions
  Drug interaction

Class
  Anti-allergic agent
  DG01541  Cysteinyl leukotriene receptor antagonist
  Metabolizing enzyme substrate
  DG01633  CYP3A/CYP3A4 substrate
  DG02913  CYP3A4 substrate

Classification
  Anatomical Therapeutic Chemical (ATC) classification > R RESPIRATORY SYSTEM > R03 DRUGS FOR OBSTRUCTIVE AIRWAY DISEASES > R03D OTHER SYSTEMIC DRUGS FOR OBSTRUCTIVE AIRWAY DISEASES > R03DC Leukotriene receptor antagonists > R03DC02 Pranlukast
  Drug groups > Anti-allergic agent > DG01541  Cysteinyl leukotriene receptor antagonist > DG01065  Pranlukast
  Drug groups > Metabolizing enzyme substrate > DG01633  CYP3A/CYP3A4 substrate > DG02913  CYP3A4 substrate > DG01065  Pranlukast
  Target-based classification of drugs > G Protein-coupled receptors > Rhodopsin family > Cysteinyl leukotriene > CYSLTR1
  Drug metabolizing enzymes and transporters [br08309.html] > Drug metabolizing enzymes

Comment
  ATC code: R03DC02
  Chemical structure group: DG01065
  Product (DG01065): D02732<JP>

Cross-references
  CAS: 103177-37-3
  PubChem: 96025094
  PDB-CCD: KNT[PDBj]
  LigandBox: D08408
  J-GLOBAL: J326.578A
